MNXR96105: L-asparate transport via proton symport (3 H)

Reaction: 3 PMF [side 1] + L-aspartate [side 1] = 3 PMF [side 2] + L-aspartate [side 2]
Mass and charge balanced. Transport between compartments.
Compounds:
- PMF (MNXM01; mnx:PMF), H, charge 1, SMILES [H+]
- L-aspartate (MNXM1364497; chebi:29991), C4H6NO4, charge -1, SMILES [NH3+][C@@H](CC(=O)[O-])C(=O)[O-]

The same reaction in each source database:
- BiGG ASPt2_3 (L-asparate transport via proton symport (3 H)): L-Aspartate [cytosol] + 3 H+ [cytosol] = L-Aspartate [extracellular] + 3 H+ [extracellular]
- BiGG ASPt2_3pp (L-asparate transport via proton symport (3 H) (periplasm)): L-Aspartate [cytosol] + 3 H+ [cytosol] = L-Aspartate [periplasm] + 3 H+ [periplasm]
- ModelSEED rxn10155 (L-asparate transport via proton symport (3 H); ASPt2_3): L-Aspartate [outside] + 3 H+ [outside] = L-Aspartate [inside] + 3 H+ [inside]
- ModelSEED rxn29029 (L-asparate transport via proton symport (3 H) (periplasm); ASPt2_3pp; L-asparate transport via proton symport (3 H)): L-Aspartate [outside] + 3 H+ [outside] = L-Aspartate [inside] + 3 H+ [inside]
- VMH ASPt2_3: 3 h [extracellular] + L-aspartate [extracellular] => 3 h [cytosol] + L-aspartate [cytosol]
- VMH ASPt2_3pp: 3 h [periplasm] + L-aspartate [periplasm] => 3 h [cytosol] + L-aspartate [cytosol]
